# Putative RNA polymerase II subunit B1 CTD phosphatase RPAP2 (gene RPAP2, UniProt Q8IXW5, HMDBP11917, locus 1p22.1); also called RNA polymerase II-associated protein 2

Organism: Homo sapiens
EC: 3.1.3.16
Specific function: Protein phosphatase that displays CTD phosphatase activity and regulates transcription of snRNA genes. Recognizes and binds phosphorylated 'Ser-7' of the C-terminal heptapeptide repeat domain (CTD) of the largest RNA polymerase II subunit POLR2A, and mediates dephosphorylation of 'Ser-5' of the CTD, thereby promoting transcription of snRNA genes.
Domains: RPAP2_Rtr1 (PF04181)

## Reactions
A phosphoprotein + Water = a protein + Phosphate (experimental data)

## Associated metabolites
Water; Phosphate

## Gene Ontology
Biological process: snRNA transcription; dephosphorylation of RNA polymerase II C-terminal domain
Cellular component: cytoplasm; DNA-directed RNA polymerase II, holoenzyme
Molecular function: CTD phosphatase activity; metal ion binding